Candidate Homo sapiens genes, from OCR of the figure and alias matching: C3, LPA, RHOA, RHO, CASP3, CASP9, BAD, BAX

Caption: Lysophosphatidic acid (LPA) as a promoter in Alzheimer’s disease (AD) related neurodegeneration. LPA can elevate the binding activity of cAMP response element-binding protein (CREB) with β-site of amyloid precursor protein (APP)-cleaving enzyme (β-secretase, BACE 1) promoter at the CRE site through the Gα/i-PKCδ–MEK–MAPK–p90RSK–CREB signaling pathway. Overexpressed BACE 1 with γ-secretase then acts as the processing enzymes to cleave APP and produce Aβ monomers, thus leading to the dynamic polymerization and depolymerization of Aβ, as well as the AD-related pathology. Excessive activation of LPA mediated Gα12/13-RhoA/Rock-GSK3β pathway also results in the hyperphosphorylation of Tau, as well as the subsequent disorganization of microtubule (MT). The hyperphosphorylated Tau protein can be further polymerized to form intracellular NFT deposits, which are considered as another hallmark of AD. Moreover, microglia are also activated in AD-related pathogenesis. Astrocytes become stimulated and transform into their A1 phase. The active A1 astrocytes promote the secretion of complement-contained exosomes to mediate neurological damage via the complement pathway. Microglia combines with toxic amyloid-β (Aβ) oligomer and fibrils through pattern recognition receptors (PRRs) and initiates the release of pro-inflammatory mediators, such as iNOS, TNF-α, IL-1β, and IL-6.
Paper: Lysophospholipids and Their G-Coupled Protein Signaling in Alzheimer’s Disease: From Physiological Performance to Pathological Impairment. Yining Hao, et al. Front Mol Neurosci. 2020;13:58. PMC7174595, F1
Pathway figure: Lysophosphatidic acid (LPA) as a promoter in Alzheimer’s disease (AD) related neurodegeneration
